The PTS Glucose-Glucoside (Glc) Family (TC 4.A.1)

Transporter Classification Database family. Class 4: Group Translocators; subclass 4.A: Phosphotransfer-driven Group Translocators. Superfamily: PTS-GFL Superfamily. 40 transport systems.

4.A.1.1.1  Glucose porter (PtsG; GlcA; Umg) (transports D-glucose and α-methyl-D-glucopyranoside). The IIC domain has been crystallized, and x-ray data to 4.5 Å resolution have been described (Zurbriggen et al. 2010). A higher resolution structure appeared later (Ren et al. 2018). The system has been manipulated to engineer increased production of aromatic metabolites (Carmona et al. 2015, Vargas-Tah et al. 2015). The presence or absence of D-glucose reflects the transporter before and after release of the transported glucose into the cytoplasm. The transition associated with substrate release appears to require a subtle structural rearrangement in the region that includes hairpin 1 (Kalbermatter et al. 2017). Mlc (for makes large colonies) represses transcription of the genes encoding enzyme I, HPr, EIIBCGlc and EIIABCDMan in defined media that lack PTS substrates. When glucose is present, the unphosphorylated form of EIIBCGlc sequesters Mlc to the cell membrane, preventing its interaction with DNA (Plumbridge 2002, Joyet et al. 2013). The Vibrio Mlc functions similarly (Pickering et al. 2014). A small (43 aa) protein, SgrT, acts in tandem with a well-characterized small RNA during metabolic stress, due to the accumulation of cytoplasmic sugar-Ps to help bacterial cells maintain balanced metabolism and continue growing. SgrT acts on the glucose transport system, inhibiting its activity under stress conditions in order to allow cells to utilize alternative carbon sources (Lloyd et al. 2017). ptsG mRNA localization to the inner membrane, coupled with the membrane insertion of nascent peptide, mediates Hfq/SgrS-dependent ptsG mRNA destabilization, presumably by reducing second rounds of translation (Kawamoto et al. 2005). SgrT is a small protein of 43 aas that allosterically inhibits IICBGlc. while SgrS is a small RNA coompementary to ptsG mRNA that influences its expression. The sgrST operon is regulated by SgrR, a glucose-6-P-dependent transcriptional activator (Jeckelmann and Erni 2020). Transport is mediated by an elevator-type mechanism within the IICGlc domain, where the substrate binds to the mobile TD (Roth and Fotiadis 2025). This domain undergoes a large-scale rigid-body movement relative to the static scaffold domain, translocating glucose across the membrane. Structures of elevator-type transporters are typically captured in either inward- or outward-facing conformations while intermediate states remain elusive, awaiting structural determination and mechanistic interpretation. Roth and Fotiadis 2025 presented a single-particle cryo-EM structure of purified, n-dodecyl-β-D-maltopyranoside-solubilized IICBGlc from Escherichia coli. While the IIBGlc protein domain is flexible, remaining unresolved, the dimeric IICGlc transporter is found trapped in a hitherto unobserved intermediate conformational state. Specifically, the TD is located halfway between inward- and outward-facing states. Structural analysis revealed a specific n-dodecyl-β-D-maltopyranoside molecule bound to the glucose binding site. The sliding of the TD is potentially impeded halfway due to the bulky nature of the ligand and a shift of the thin gate, thereby stalling the transporter (Roth and Fotiadis 2025). Biosynthesis of D-allitol from sucrose via engineered modular metabolic pathways has been achieved (Wang et al. 2025).
  Example: PtsG/Crr; Glucose IICB/IIA complex of E. coli [Bacteria, proteobacteria]
  Substrates: D-glucopyranose
  Proteins: crr (P69783) - PTS system glucose-specific EIIA component - Escherichia coli (strain K12) - Cytoplasm; ptsG (P69786) - PTS system glucose-specific EIICB component - Escherichia coli (strain K12) - 10 TMS - Cell inner membrane / Multi-pass membrane protein; sgrT (C1P5Z7) - Putative inhibitor of glucose uptake transporter SgrT - Escherichia coli (strain K12)
  Structures: 1F3G, 1F3Z, 1GGR, 1GLA, 1GLB, 1GLC, 1GLD, 1GLE, 1O2F, 2F3G, 1IBA, 3BP3, 3BP8, 2MP0, 4JBW
  PMIDs: 2457575, 2960675, 8764513, 1630305, 9205837, 9278503, 16738553, 9298646, 9600841, 1961703, 8430315, 8170944, 9405042, 1911770, 2014267, 1606145, 3023349, 8905232, 8505292, 15522088, 15919996, 16549791, 8112346, 8784182, 9200688
  Pfam: PF00358, PF00367, PF02378

4.A.1.1.2  N-Acetyl glucosamine (NAG) porter (NagE) (Plumbridge 2015).
  Example: NagE, the IICBANag complex of E. coli [Proteobacteria]
  Substrates: N-acetyl-beta-D-glucosamine
  Protein: nagE (P09323) - PTS system N-acetylglucosamine-specific EIICBA component - Escherichia coli (strain K12) - 11 TMS - Cell inner membrane / Multi-pass membrane protein
  PMIDs: 3284790, 3056518, 8905232, 9278503, 16738553, 15919996
  Pfam: PF00358, PF00367, PF02378

4.A.1.1.3  Maltose/glucose porter (MalX) of 510 aas and 10 TMSs. This system functions with the glucose IIA protein (Reidl and Boos 1991; Jeckelmann and Erni 2020).
  Example: Maltose IICB complex (MalX) of E. coli [Bacteria]
  Substrates: maltose
  Protein: malX (P19642) - PTS system maltose-specific EIICB component - Escherichia coli (strain K12) - 8 TMS - Cell inner membrane / Multi-pass membrane protein
  PMIDs: 1856179, 9097039, 9278503, 16738553, 2670898, 15919996
  Pfam: PF00367, PF02378

4.A.1.1.4  The α-glucoside-specific IICB (MalB) (substrates probably include glucosyl-α-fructose disaccharides: trehalurose (α-1,1), turanose (α-1,3), malturose (α-1,4), leucrose (α-1,5) and palatinose (α-1,6)).
  Example: The α-glucoside IICB, MalB of Fusobacterium mortiferum [Bacteria]
  Substrates: alpha,alpha-trehalose, 6-O-alpha-D-glucopyranosyl-D-fructofuranose, turanose
  Protein: malB (O06900) - PTS system alpha-glucoside-specific EIICB component - Fusobacterium mortiferum - 11 TMS - Cell membrane / Multi-pass membrane protein
  PMIDs: 11882720, 9209025
  Pfam: PF00367, PF02378

4.A.1.1.5  N-Acetylglucosamine (NAG) porter (PtsBC1C2)(also may facilitate xylose transport) (Saito and Schrempf 2004).
  Example: The NAG IICC'B complex of Streptomyces olivaceoviridis (IIA not identified) IICNag (PtsC1) IIC'Nag (PtsC2) IIBNag (PtsB) [Bacteria]
  Substrates: N-acetyl-beta-D-glucosamine
  Proteins: Q8GBT6 - IIC' aka PtsC2 - Streptomyces olivaceoviridis; Q8GBT7 - IIC aka PtsC1 - Streptomyces olivaceoviridis; Q8GBT8 - IIB aka PtsB - Streptomyces olivaceoviridis
  Pfam: PF02378, PF00367

4.A.1.1.6  The glucosamine IICBA porter (GamP) (40% identical to 4.A.1.1.2) (Plumbridge 2015). The IIA domain in this protein can transfer the phosphoryl moiety to the maltose, N-acetylglucosamine, sucrose and trehalose PTS systems (MalP, NagP, SacP and TreP, respectively) (Morabbi Heravi and Altenbuchner 2018).
  Example: GamP of Bacillus subtilis (gi2632521) [Bacteria; firmicute]
  Substrates: glucosamine
  Protein: gamP (P39816) - PTS system glucosamine-specific EIICBA component - Bacillus subtilis (strain 168) - 9 TMS - Cell membrane / Multi-pass membrane protein
  PMIDs: 9384377, 7751298, 10627040
  Pfam: PF00358, PF00367, PF02378

4.A.1.1.7  The N-acetylglucosamine IICB porter (NagP; YflF) (45% identical to 4.A.1.1.2) (Plumbridge 2015).
  Example: NagP of Bacillus subtilis (gi2443228) [Bacteria; firmicute]
  Substrates: N-acetyl-beta-D-glucosamine
  Protein: nagP (O34521) - PTS system N-acetylglucosamine-specific EIICB component - Bacillus subtilis (strain 168) - 10 TMS - Cell membrane / Multi-pass membrane protein
  PMIDs: 9272861, 9384377
  Pfam: PF00367, PF02378

4.A.1.1.8  The maltose IICB porter (MalP; GlvC) (56% identical to 4.A.1.1.4) (Yamamoto et al., 2001).
  Example: MalP of Bacillus subtilis (IICBA) (P54715) [Bacteria]
  Substrates: maltose
  Protein: malP (P54715) - PTS system maltose-specific EIICB component - Bacillus subtilis (strain 168) - 12 TMS - Cell membrane / Multi-pass membrane protein
  PMIDs: 8704981, 9384377, 11489864
  Pfam: PF00367, PF02378

4.A.1.1.9  The glucose IICBA porter (PtsG) 44% identical to 4.A.1.1.1)
  Example: PtsG of Bacillus subtilis (P20166) [Bacteria]
  Substrates: glucose
  Protein: ptsG (P20166) - PTS system glucose-specific EIICBA component - Bacillus subtilis (strain 168) - 13 TMS - Cell membrane / Multi-pass membrane protein
  Structures: 1AX3, 1GPR
  PMIDs: 1508157, 9384377, 2497294, 1956301, 2120236, 1911744, 1906345, 9593197
  Pfam: PF00358, PF00367, PF02378

4.A.1.1.10  The α-glucoside-specific IICB, AglB (transports glucose, methyl-α-glucoside, maltitol, isomaltose, trehalulose α(1→1), turanose α(1→3), maltulose α(1→4), leucrose α(1→5), and palatinose α(1→6), but not sucrose (most resembles 4.A.1.1.4 and 4.A.1.1.8) (Pikis et al., 2006)
  Example: Glucose/α-glucoside IICB complex of Klebsiella pneumoniae (Q9AGA7) [Bacteria]
  Substrates: maltitol, isomaltose, trehalulose, 6-O-alpha-D-glucopyranosyl-D-fructofuranose, 6-O-alpha-D-glucopyranosyl-D-fructofuranose, turanose, glucose
  Protein: aglA (Q9AGA7) - PTS system alpha-glucoside-specific EIICB component - Klebsiella pneumoniae - 10 TMS - Cell membrane / Multi-pass membrane protein
  PMIDs: 11473129, 11322729
  Pfam: PF00367, PF02378

4.A.1.1.11  The glucose/maltose/maltotriose porter, MalT or PtsG (31% identical to 4.A.1.1.9) (Webb et al., 2007). Lactoperoxidase (LPO) shows promise in the prevention of dental caries. It has antimicrobial properties and is part of the non-specific antimicrobial immune system. A thiocyanate-iodide mixture strongly inhibited glucose and sucrose consumption as well as transmembrane PTS glucose transport. Thus, the LPO-iodide system had a strong inhibitory effect on biofilm growth and lactate synthesis (complete inhibition) (Magacz et al. 2023).
  Example: MalT/PtsG IICBA of Streptococcus mutans (Q8DS05) [Bacteria]
  Substrates: maltose, alpha-maltotriose, D-glucopyranose
  Protein: Q8DS05 - MalT IICBA - Streptococcus mutans - 9 TMS - Cell inner membrane / Multi-pass membrane protein
  PMIDs: 12397186
  Pfam: PF00358, PF00367, PF02378

4.A.1.1.12  Maltose/Maltotriose PTS transporter, MalT (Shelburne et al., 2008) 631aas (68% identical to 4.A.1.1.11 from S. mutans
  Example: MalT IICBA of Streptococcus pyogenes (Q48WG5) [Bacteria]
  Substrates: maltose, alpha-maltotriose
  Protein: Q48WG5 - MalT IICBA - Streptococcus pyogenes serotype M1 - 6 TMS - Cell membrane / Single-pass type IV membrane protein
  PMIDs: 16088826
  Pfam: PF00358, PF00367, PF02378

4.A.1.1.13  Glucose porter, GlcA (IICBA). Glucose uptake is inhibited by 2-deoxyglucose and methyl-β-D-glucoside (Christiansen and Hengstenberg, 1999).
  Example: GlcA of Staphylococcus carnosus (Q57071) [Bacteria]
  Substrates: glucose
  Protein: ptsG (Q57071) - PTS system glucose-specific EIICBA component - Staphylococcus carnosus (strain TM300) - 11 TMS - Cell membrane / Multi-pass membrane protein
  PMIDs: 8602153, 19060169, 10537210, 10974121
  Pfam: PF00358, PF00367, PF02378

4.A.1.1.14  Glucose porter GlcB (IICBA). Glucose uptake is inhibited by methyl-α-D-glucoside, methyl-β-D-glucoside, p-nitrophenyl-α-D-glucoside, o-nitrophenyl-β-D-glucoside and salicin, but not by 2-deoxyglucose. Mannose and N-acetylglucosamine are not transported (Christiansen and Hengstenberg, 1999).
  Example: GlcB of Staphylococcus carnosus (Q53922) [Bacteria]
  Substrates: glucose
  Protein: glcB (Q53922) - PTS system glucoside-specific EIICBA component - Staphylococcus carnosus (strain TM300) - 12 TMS - Cell membrane / Multi-pass membrane protein
  PMIDs: 8602153, 19060169, 10537210, 10974121
  Pfam: PF00358, PF00367, PF02378

4.A.1.1.15  N-acetyl glucosamine-specific PTS permease, GlcNAc IIBC/GlcNAc I-HPr-IIA (Johnson et al. 2008)
  Example: GlcNAc IIBC/GlcNAc I-HPr-IIA of Pseudomonas aeruginosa GlcNAc IIBC (Q9HXN4) GlcNAc I-HPr-IIA (Q9HXN5) [Proteobacteria]
  Substrates: N-acetyl-beta-D-glucosamine
  Proteins: PA3761 (Q9HXN4) - N-Acetyl-D-Glucosamine phosphotransferase system transporter - Pseudomonas aeruginosa; PA3760 (Q9HXN5) - N-Acetyl-D-Glucosamine phosphotransferase system transporter - Pseudomonas aeruginosa

4.A.1.1.16  PTS uptake porter for sucrose isomers, IICB (Thompson and Pikis 2012).
  Example: IICB for sucose isomers of Leptotrichia buccalis [Fusobacteria]
  Protein: Lebu_1527 (C7NB69) - PTS system alpha-glucoside-specific EIICB component - Leptotrichia buccalis (strain ATCC 14201 / DSM 1135 / JCM 12969 / NCTC 10249 / C-1013-b) - 12 TMS - Cell membrane / Multi-pass membrane protein

4.A.1.1.17  The Maltose group translocator, MalT of 470 aas and 10 TMSs. Takes up extracellular maltose, releasing maltose-phosphate into the cytoplasm. The 3-d structure at 2.55 Å resolution has been solved (McCoy et al. 2016; Vastermark and Saier 2016).
  Example: MalT of Bacillus cereus
  Substrates: maltose
  Protein: Q63GK8 - Protein-N(Pi)-phosphohistidine-sugar phosphotransferase (Enzyme II of the phosphotransferase system) (PTS system glucose-specific IIBC component) - Bacillus cereus (strain ZK / E33L) - 9 TMS
  Structures: 5IWS, 6BVG

4.A.1.1.18  Glucose-specific Enzyme IIBC of the PTS, PtsG. Essential for infectivity and virulence in mice although no other PTS Enzyme II is required (Khajanchi et al. 2016).
  Example: IIBCGlc (PtsG) of Borrelia burgdorferi
  Substrates: glucose
  Protein: O51590 - Pts system, iibc components - Borrelia burgdorferi (strain ATCC 35210 / B31 / CIP 102532 / DSM 4680) - 12 TMS

4.A.1.1.19  PTS α-glucoside transporter, subunit IICB (Francl et al. 2010).
  Example: IICB of Lactobacillus gasseri
  Substrates: alpha-glucoside
  Protein: ART98514 - ART98514.1 PTS alpha-glucoside transporter subunit IICB - Lactobacillus gasseri - 12 TMS

4.A.1.1.20  The N-acetylglucosamine PTS transporter/kinase, NagE2 (416 aas; IIC)/NagF (77 aas; IIB). The IIA specific for glucose (Crr) is the IIA for this system, and activity depends on Enzyme I and HPr (Nothaft et al. 2010). The genes encoding these enzymes are regulated by two transcription factors, DasR and AtrA, and the system serves as a sensor as well as a transporter/kinase (Nothaft et al. 2010).
  Example: NagE2F of Streptomyces coelicolor
  Proteins: nagE2 (Q9S2H4) - PTS system N-acetylglucosamine-specific EIIC component - Streptomyces coelicolor (strain ATCC BAA-471 / A3(2) / M145) - 12 TMS; nagF (Q9S2H6) - PTS system N-acetylglucosamine-specific EIIB component - Streptomyces coelicolor (strain ATCC BAA-471 / A3(2) / M145)

4.A.1.1.21  Enzyme IIA of 168 aas. It is of the glucose type and can phosphorylate maltose via MalP (TC# 4.A..1.1.8), N-acetyl glucosamine via NagP (TC#4.A.1.1.7), sucrose via SacX (TC#4.A.1.2.10) and SacP (TC# 4.A.1.2.9), and trehalose via TreP (TC# 4.A.1.2.8), none of which have their own IIA protein (Morabbi Heravi and Altenbuchner 2018). Other Enzymes IIA could also phosphorlyate these sugars via their respective IIBC proteins.
  Example: PtsA (YpqE) IIA protein of Bacillus subtilis
  Protein: ptsA (P50829) - Phosphotransferase enzyme IIA component PtsA - Bacillus subtilis (strain 168) - Cytoplasm

4.A.1.2.1  Sucrose porter IIBCScr (ScrA) of 456 aas and 10 or 11 TMSs. D-Allulose (a high sweetness sugar) synthesis from sucrose through dual PTS-dependent transport in engineered Escherichia coli has been achieved (Zheng et al. 2025). It uses the glucose IIA protein.
  Example: Sucrose IIBC complex (ScrA) of plasmid pUR400 from Salmonella typhimurium [Bacteria]
  Substrates: sucrose
  Protein: scrA (P08470) - PTS system sucrose-specific EIIBC component - Salmonella typhimurium - 11 TMS - Cell inner membrane / Multi-pass membrane protein
  PMIDs: 3285123, 8412665, 8628219, 1846143
  Pfam: PF00367, PF02378

4.A.1.2.2  β-Glucoside (salicin, arbutin, cellobiose, etc) group translocator, BglF. The bgl operon, encoding BglF, is regulated by antitermination when the RNA antiterminator protein, BglG, binds to one or both RAT sites in the mRNA (Gordon et al. 2015).
  Example: BglF (IIBCAbgl) complex of E. coli [Bacteria; proteobacteria]
  Substrates: salicin, hydroquinone O-beta-D-glucopyranoside, cellobiose, beta-glucoside
  Protein: bglF (P08722) - PTS system beta-glucoside-specific EIIBCA component - Escherichia coli (strain K12) - 12 TMS - Cell inner membrane / Multi-pass membrane protein
  PMIDs: 3309161, 3034860, 7686882, 9278503, 16738553, 15919996
  Pfam: PF00358, PF00367, PF02378

4.A.1.2.3  β-Glucoside [arbutin-salicin-cellobiose] (ASC) group translocator, AscF (Desai et al. 2010).
  Example: AscF (IICBAsc complex) of E. coli [Bacteria; proteobacteria]
  Substrates: salicin, hydroquinone O-beta-D-glucopyranoside, cellobiose
  Protein: ascF (P24241) - PTS system arbutin-, cellobiose-, and salicin-specific EIIBC component - Escherichia coli (strain K12) - 11 TMS - Cell inner membrane / Multi-pass membrane protein
  PMIDs: 1630307, 9278503, 16397293, 16738553, 15919996
  Pfam: PF00367, PF02378

4.A.1.2.4  Trehalose porter, TreB (IIBC) which can take up maltose by facilitated diffusion (Decker et al. 1999). Can also transport sucrose at a low rate (Steen et al. 2014).
  Example: Trehalose IIBC complex of E. coli [Bacteria]
  Substrates: alpha,alpha-trehalose
  Protein: treB (P36672) - PTS system trehalose-specific EIIBC component - Escherichia coli (strain K12) - 11 TMS - Cell inner membrane / Multi-pass membrane protein
  PMIDs: 7608078, 7610040, 9278503, 16738553, 15919996
  Pfam: PF00367, PF02378

4.A.1.2.5  β-glucoside (methyl-β-glucoside, salicin, arbutin) porter, BglF [a V317A or V317M mutation allows it to transport cellobiose as well] (Kotrba et al., 2003)
  Example: β-glucoside IIBCA (BglF) of Corynebacterium glutamicum [Bacteria]
  Substrates: salicin, hydroquinone O-beta-D-glucopyranoside
  Protein: Q8GGK3 - BglF - Corynebacterium glutamicum (Brevibacterium flavum) - 10 TMS - Cell membrane / Multi-pass membrane protein
  PMIDs: 12777497
  Pfam: PF00358, PF00367, PF02378

4.A.1.2.6  β-glucoside (Aesculin/arbutin) porter, BglP (Cote et al., 2000; Cote and Honeyman, 2003)
  Example: β-glucoside IIBCA (BglP) of Streptococcus mutans (AAF89975) [Bacteria]
  Substrates: hydroquinone O-beta-D-glucopyranoside
  Protein: Q9KJ80 - BglP - Streptococcus mutans - 11 TMS - Cell membrane / Multi-pass membrane protein
  PMIDs: 10878120
  Pfam: PF00358, PF00367, PF02378

4.A.1.2.7  N-Acetylmuramic acid porter, MurP (YfeV) (Dahl et al., 2004)
  Example: N-Acetylmuramate IIBC (MurP or YfeV) of E. coli (P77272) [Bacteria]
  Substrates: N-acetyl-alpha-D-muramic acid
  Protein: murP (P77272) - PTS system N-acetylmuramic acid-specific EIIBC component - Escherichia coli (strain K12) - 10 TMS - Cell inner membrane / Multi-pass membrane protein
  PMIDs: 9205837, 9278503, 16738553, 15060041, 15919996, 16452451, 18723630
  Pfam: PF00367, PF02378

4.A.1.2.8  Trehalose porter, IIBC (TreP) (38% identical to 4.A.1.2.4) (Schöck and Dahl 1996; Ujiie et al. 2009).
  Example: TreP of Bacillus subtilis (P39794) [Bacteria]
  Substrates: alpha,alpha-trehalose
  Protein: treP (P39794) - PTS system trehalose-specific EIIBC component - Bacillus subtilis (strain 168) - 10 TMS - Cell membrane / Multi-pass membrane protein
  PMIDs: 8917076, 8969503, 9272861, 9384377, 7651129
  Pfam: PF00367, PF02378

4.A.1.2.9  Sucrose porter, IIBC (SacP) (55% identical to 4.A.1.2.1)
  Example: SacP of Bacillus subtilis (P05306) [Bacteria]
  Substrates: sucrose
  Protein: sacP (P05306) - PTS system sucrose-specific EIIBC component - Bacillus subtilis (strain 168) - 10 TMS - Cell membrane / Multi-pass membrane protein
  PMIDs: 3122206, 7934828, 9384377, 10568751, 19383706
  Pfam: PF00367, PF02378

4.A.1.2.10  Sucrose porter and regulatory sensor, IIBC (SacX) (43% identical to 4.A.1.2.1) (Tortosa and Le Coq 1995). The IIA domains of PtsA, GamP, PtsG and GmuA can all phosphorylate the IIB domain in the SacX sensor (Morabbi Heravi and Altenbuchner 2018).
  Example: SacX of Bacillus subtilis (P15400) [Bacteria]
  Substrates: sucrose
  Protein: sacX (P15400) - Probable PTS system sucrose-specific EIIBC component - Bacillus subtilis (strain 168) - 11 TMS - Cell membrane / Multi-pass membrane protein
  PMIDs: 2116367, 7934828, 9384377, 1806041, 11580842
  Pfam: PF00367, PF02378

4.A.1.2.11  Aryl β-glucoside porter, IIBCA (BglP; SytA) (35% identical to 4.A.1.2.2)
  Example: BglP of Bacillus subtilis (P40739) [Bacteria]
  Substrates: aryl beta-D-glucoside
  Protein: bglP (P40739) - PTS system beta-glucoside-specific EIIBCA component - Bacillus subtilis (strain 168) - 10 TMS - Cell membrane / Multi-pass membrane protein
  PMIDs: 7883710, 7704263, 9384377, 19383706, 8628237
  Pfam: PF00358, PF00367, PF02378

4.A.1.2.12  The sucrose porter, PtsS (regulated by SugR which also regulates other enzymes II) (Engels and Wendisch, 2007)
  Example: PtsS (IIBCA) complex of Corynebacterium glutamicum (Q8NMD6) [Bacteria]
  Substrates: sucrose
  Protein: Q8NMD6 - ENZYME II SUCROSE PROTEIN aka PtsS - Corynebacterium glutamicum (Brevibacterium flavum) - 10 TMS - Mitochondrion inner membrane / Multi-pass membrane protein
  PMIDs: 12948626
  Pfam: PF00358, PF00367, PF02378

4.A.1.2.13  Trehalose PTS permease IIBC of 494 aas (Ells and Truelstrup Hansen 2011).
  Example: Trehalose IIBC of Listeria monocytogenese [Firmicutes]
  Substrates: alpha,alpha-trehalose
  Protein: Q720G7 - PTS system, trehalose-specific, IIBC component - Listeria monocytogenes serotype 4b (strain F2365) - 11 TMS

4.A.1.2.14  PTS beta-glucoside transporter, EIIBCA of 672 aas and 12 predicted TMSs (Francl et al. 2010).
  Example: EIIBCA of Lactobacillus gasseri
  Substrates: beta-glucoside
  Protein: ART98499 - ART98499.1 PTS beta-glucoside transporter subunit EIIBCA - Lactobacillus gasseri - 12 TMS

4.A.1.2.15  PTS beta-glucoside transporter, EIIBCA of 624 aas and 10 predicted TMSs (Francl et al. 2010).
  Example: EIIBCA of Lactobacillus gasseri
  Substrates: beta-glucoside
  Protein: ART98417 - ART98417.1 PTS beta-glucoside transporter subunit EIIBCA - Lactobacillus gasseri - 7 TMS

4.A.1.2.16  PTS beta-glucoside transporter, EIIBCA of 647 aas and 10 predicted TMSs (Francl et al. 2010).
  Example: EIIBCA of Lactobacillus gasseri
  Substrates: beta-glucoside
  Protein: ART98386 - ART98386.1 PTS beta-glucoside transporter subunit EIIBCA - Lactobacillus gasseri - 10 TMS

4.A.1.2.17  N-acetylmuramic acid (MurNAc)-selective PTS transport system, MurP, IIBC, of 455 aas and 10 - 12 TMSs.
  Example: MurP of Bacillus velezensis
  Substrates: aldehydo-N-acetylmuramic acid
  Protein: S6FVR4 - PTS system N-acetylmuramic acid-specific EIIBC component - Bacillus velezensis UCMB5033 - 12 TMS

4.A.1.2.18  Glucose/fructose/glucosamine/mannose PTS IIABC system, FruA. FruA phosphorylates the sugar subrates on the 6-hydroxyl group (Mazé et al. 2007).
  Example: FruA of Bifidobacterium breve
  Substrates: D-glucosamine, D-glucopyranose, D-mannose, D-fructose
  Protein: F9XY04 - PTS system, fructose/glucose-specific IIABC component - Bifidobacterium breve (strain NCIMB 8807 / UCC2003) - 12 TMS

4.A.1.2.19  Fructooligosaccharide uptake porter of 651 aas and 10 TMSs, Pts1BCA (Chen et al. 2015).
  Example: Pts1CA of Lactobacillus plantarum
  Substrates: oligosaccharide
  Protein: F9USZ7 - PTS system, oligosucrose-specific EIIBCA component - Lactobacillus plantarum (strain ATCC BAA-793 / NCIMB 8826 / WCFS1) - 10 TMS